LiuQ regulon
Burkholderia cepacia AMMD, RegPrecise 3

Biological process: Branched-chain amino acid degradation
Regulator family: TetR
Regulator locus tag: Bamb_4589
Regulog: LiuQ - Burkholderia
Regulator type: Transcription factor
Regulation mode: repressor
Size: 5 genes in 2 operons
Method: comparative genomics reconstruction; positions are relative to the first gene's start codon

Regulated operons:
- liuA-liuB-liuC-liuD. Sites: CTGAGTATCACTCAA at -158 (score 5.4); TTGAGCGAAACTCAG at -56 (score 5.2). Genes: liuA (Bamb_4588): Isovaleryl-CoA dehydrogenase (EC 1.3.99.10); Acyl-CoA dehydrogenase, short-chain specific (EC 1.3.99.2); liuB (Bamb_4587): Methylcrotonyl-CoA carboxylase carboxyl transferase subunit (EC 6.4.1.4); liuC (Bamb_4586): Methylglutaconyl-CoA hydratase (EC 4.2.1.18); liuD (Bamb_4585): Methylcrotonyl-CoA carboxylase biotin-containing subunit (EC 6.4.1.4).
- liuQ. Sites: CTGAGTTTCGCTCAA at -130 (score 5.2); TTGAGTGATACTCAG at -28 (score 5.4). Genes: liuQ (Bamb_4589): Predicted transcriptional regulator LiuQ of leucine degradation pathway, TetR family.
